MNXR133685: acetylcholinesterase

Reaction: propanoate + Thiocholine + H(+) = Propionylthiocholine + H2O
Mass and charge balanced.
Compounds:
- propanoate (MNXM1094052; chebi:17272), C3H5O2, charge -1, SMILES CCC(=O)[O-]
- Thiocholine (MNXM163901; sabiorkM:23110), C5H14NS, charge 1, SMILES CC(S)[N+](C)(C)C
- H(+) (MNXM1; mnx:PROTON), H, charge 1, SMILES [H+]
- Propionylthiocholine (MNXM168916; sabiorkM:23189), C8H18NOS, charge 1, SMILES CCC(=O)SCC[N+](C)(C)C
- H2O (WATER; mnx:WATER), H2O, charge 0, SMILES [H]O[H]
EC numbers: 3.1.1.7 (acetylcholinesterase); 3.1.1.8 (cholinesterase)

The same reaction in each source database:
- SABIO-RK 8103: H2O + Propionylthiocholine = Propanoate + Thiocholine
